EC 3.1.1.14: chlorophyllase (BRENDA) (part 5 of 5)
Reaction: Chlorophyll + H2O = phytol + chlorophyllide

Sharafi, E.; Farmani, J.; Parizi, A.; Dehestani, A. In search of engineered prokaryotic chlorophyllases a bioinformatics approach (2018), Biotechnol. Bioprocess Eng., 23, 507-524 .
Organisms: Acetobacter nitrogenifigens, Amycolatopsis jejuensis, Aquincola tertiaricarbonis, Bacillus licheniformis, Burkholderia mallei, Burkholderia multivorans, Burkholderia oklahomensis, Burkholderia oklahomensis C6786, Burkholderia thailandensis, Burkholderia thailandensis 34, Catenuloplanes japonicus, Enterobacter cloacae, Enterobacteriaceae bacterium, Enterobacteriaceae bacterium ATCC 29904, Ktedonobacter racemifer, Martelella mediterranea, Nocardia cerradoensis, Nocardia jiangxiensis, Nocardia otitidiscaviarum, Nocardia pneumoniae, Oscillatoria acuminata, Paenibacillus fonticola, Paenibacillus sp. FSL H8-457, Pseudoalteromonas piscicida, Pseudoalteromonas piscicida JCM 20779, Pseudorhizobium pelagicum, Rhodococcus erythropolis, Rhodococcus rhodnii, Saccharomonospora piscinae, Saccharothrix syringae, Salinispora pacifica, Serratia marcescens, Staphylococcus sp. TE8, Streptacidiphilus anmyonensis, Streptacidiphilus jeojiense, Streptacidiphilus melanogenes, Streptacidiphilus neutrinimicus, Streptacidiphilus oryzae, Streptomyces achromogenes, Streptomyces alboviridis, Streptomyces californicus, Streptomyces cellulosae, Streptomyces collinus, Streptomyces galbus, Streptomyces mutabilis, Streptomyces olindensis, Streptomyces vinaceus, Streptomyces xiaopingdaonensis, Streptomyces xylophagus, Thalassospira australica, Yersinia aldovae, Yersinia aldovae 670-83, Yersinia enterocolitica, Yersinia pestis, Yersinia pseudotuberculosis, Yersinia pseudotuberculosis PA3606, Amycolatopsis japonica, Amycolatopsis mediterranei, Amycolatopsis mediterranei U-32, Amycolatopsis orientalis, Amycolatopsis rifamycinica, Bacillus mycoides, Burkholderia cenocepacia, Burkholderia gladioli, Chamaesiphon minutus, Corynebacterium sp., Corynebacterium sp. ATCC 6931, Curtobacterium flaccumfaciens, Curtobacterium flaccumfaciens UCD-AKU, Elstera litoralis, Flavobacterium sp., Francisella philomiragia, Francisella philomiragia ATCC 25015, Gloeobacter kilaueensis, Gloeobacter kilaueensis JS1, Gordonia polyisoprenivorans, Gynuella sunshinyii, Hoeflea sp. BAL378, Kibdelosporangium sp. MJ126-NF4, Kitasatospora aureofaciens, Kutzneria albida, Kutzneria albida DSM 43870, Lentzea aerocolonigenes, Lentzea albidocapillata, Microbispora rosea, Micromonospora aurantiaca, Micromonospora aurantiaca DSM 43813, Micromonospora carbonacea, Micromonospora maris, Micromonospora maris AB-18-032, Mycobacteroides abscessus, Mycobacteroides abscessus ATCC 19977, Mycobacteroides abscessus CIP 104536, Mycobacteroides abscessus DSM 44196, Mycobacteroides abscessus JCM 13569, Mycobacteroides abscessus NCTC 13031, Mycobacteroides abscessus TMC 1543, Nakamurella multipartita, Nakamurella multipartita ATCC 700099, Nakamurella multipartita CIP 104796, Nakamurella multipartita DSM 44233, Nakamurella multipartita JCM 9543, Nakamurella multipartita NBRC 105858, Nakamurella multipartita Y-104, Nocardia brasiliensis, Nocardia brasiliensis ATCC 700358, Nocardia vulneris, Nostoc sp. PCC 7524, Paenibacillus macerans, Priestia megaterium, Priestia megaterium ATCC 14581, Priestia megaterium NBRC 15308, Pseudomonas aeruginosa, Rhodococcus qingshengii, Rhodococcus rhodochrous, Rhodococcus rhodochrous KG-21, Salinispora arenicola, Salinispora arenicola CNS-205, Scytonema tolypothrichoides, Sorangium cellulosum, Sphingomonas paucimobilis, Streptomonospora alba, Streptomyces albulus, Streptomyces albulus PD-1, Streptomyces albus, Streptomyces avermitilis, Streptomyces avermitilis ATCC 31267, Streptomyces avermitilis DSM 46492, Streptomyces avermitilis JCM 5070, Streptomyces avermitilis MA-4680, Streptomyces avermitilis NBRC 14893, Streptomyces avermitilis NCIMB 12804, Streptomyces avermitilis NRRL 8165, Streptomyces cyaneogriseus subsp. noncyanogenus, Streptomyces griseoaurantiacus, Streptomyces griseoaurantiacus M045, Streptomyces griseus subsp. griseus, Streptomyces lydicus, Streptomyces natalensis, Streptomyces natalensis ATCC 27448, Streptomyces olivaceus, Streptomyces pluripotens, Streptomyces rimosus subsp. rimosus, Streptomyces scopuliridis, Streptomyces scopuliridis RB72, Streptomyces sp. 150FB, Streptomyces varsoviensis, Streptomyces violaceusniger, Thermobacillus composti, Thermobacillus composti DSM 18247, Thermobacillus composti JCM 13945, Thermobacillus composti KWC4, Treponema phagedenis, Treponema phagedenis F0421, Yersinia frederiksenii, Yersinia frederiksenii Y225, Yersinia intermedia, Yersinia kristensenii
Cloning: gene VZ95_07895, sequence analysis, comparisons, and phylogenetic analysis, overview. Expression as soluble protein [Elstera litoralis]; gene XU06_03985, sequence analysis, comparisons, and phylogenetic analysis, overview. Expression as insoluble protein [Rhodococcus erythropolis]; gene Y717_00135, sequence analysis, comparisons, and phylogenetic analysis, overview. Expression as soluble protein [Streptomyces scopuliridis]; gene YC6258_05192, sequence analysis, comparisons, and phylogenetic analysis, overview. Expression as insoluble protein [Gynuella sunshinyii]; gene Z051_21130, sequence analysis, comparisons, and phylogenetic analysis, overview. Expression as insoluble protein [Rhodococcus rhodochrous]; sequence analysis, comparisons, and phylogenetic analysis, overview. Expression as insoluble and soluble protein in Escherichia coli [Kibdelosporangium sp. MJ126-NF4]; sequence analysis, comparisons, and phylogenetic analysis, overview. Expression as insoluble protein [Enterobacter cloacae, Serratia marcescens, Bacillus licheniformis, Yersinia pseudotuberculosis, Yersinia pestis, Streptomyces californicus, Streptomyces galbus, Yersinia enterocolitica, Nocardia otitidiscaviarum, Burkholderia mallei, Streptomyces alboviridis, Streptomyces vinaceus, Burkholderia thailandensis, Yersinia aldovae, Oscillatoria acuminata, Microbispora rosea, Catenuloplanes japonicus, Salinispora pacifica, Streptomyces cellulosae, Streptacidiphilus neutrinimicus, Streptacidiphilus melanogenes, Burkholderia oklahomensis, Pseudoalteromonas piscicida, Streptomyces xiaopingdaonensis, Pseudorhizobium pelagicum, Amycolatopsis jejuensis, Saccharomonospora piscinae, Thalassospira australica, Aquincola tertiaricarbonis]; sequence analysis, comparisons, and phylogenetic analysis, overview. Expression as soluble protein [Rhodococcus rhodnii, Streptomyces achromogenes, Streptomyces collinus, Burkholderia multivorans, Acetobacter nitrogenifigens, Ktedonobacter racemifer, Streptacidiphilus anmyonensis, Enterobacteriaceae bacterium, Streptacidiphilus jeojiense, Streptacidiphilus oryzae, Nocardia jiangxiensis, Streptomyces xylophagus, Staphylococcus sp. TE8, Nocardia pneumoniae, Nocardia cerradoensis, Paenibacillus fonticola, Martelella mediterranea, Saccharothrix syringae]
Names used: ADK38_11350 [Streptomyces varsoviensis]; ADK43_31155 [Streptomyces rimosus subsp. rimosus]; ADK78_03330 [Kitasatospora aureofaciens]; ADL21_28415 [Streptomyces albus]; ADL28_40565 [Streptomyces violaceusniger]; ADL32_23315 [Streptomyces griseus subsp. griseus]; AJAP_22265 [Amycolatopsis japonica]; AMED_0735 [Amycolatopsis mediterranei]; AW19_2954 [Yersinia frederiksenii]; BC342_33805 [Streptomyces olivaceus]; BE15_26615 [Sorangium cellulosum]; BG04_602 [Priestia megaterium]; BV96_01378 [Sphingomonas paucimobilis]; BXO91_01455 [Rhodococcus qingshengii]; BZ13_341 [Francisella philomiragia]; Cha6605_2121 [Chamaesiphon minutus]; chlorophyll chlorophyllidohydrolase [Enterobacter cloacae, Serratia marcescens, Bacillus licheniformis, Yersinia pseudotuberculosis, Rhodococcus rhodnii, Rhodococcus erythropolis, Yersinia pestis, Streptomyces achromogenes, Streptomyces californicus, Burkholderia gladioli, Kitasatospora aureofaciens, Streptomyces galbus, Yersinia enterocolitica, Nocardia otitidiscaviarum, Streptomyces collinus, Burkholderia mallei, Streptomyces alboviridis, Streptomyces vinaceus, Burkholderia thailandensis, Yersinia aldovae, Burkholderia multivorans, Oscillatoria acuminata, Amycolatopsis rifamycinica, Micromonospora carbonacea, Micromonospora aurantiaca, Micromonospora maris, Streptomyces rimosus subsp. rimosus, Streptomyces pluripotens, Streptomyces varsoviensis, Streptomyces lydicus, Salinispora arenicola, Amycolatopsis japonica, Kutzneria albida, Streptomyces avermitilis, Streptomyces scopuliridis, Sorangium cellulosum, Streptomyces griseus subsp. griseus, Lentzea albidocapillata, Lentzea aerocolonigenes, Amycolatopsis orientalis, Streptomyces olindensis, Streptomyces cyaneogriseus subsp. noncyanogenus, Streptomyces albulus, Pseudomonas aeruginosa, Yersinia intermedia, Thermobacillus composti, Bacillus mycoides, Priestia megaterium, Treponema phagedenis, Corynebacterium sp., Burkholderia cenocepacia, Yersinia frederiksenii, Yersinia kristensenii, Nakamurella multipartita, Francisella philomiragia, Nostoc sp. PCC 7524, Scytonema tolypothrichoides, Gloeobacter kilaueensis, Chamaesiphon minutus, Streptomyces sp. 150FB, Gordonia polyisoprenivorans, Streptomyces griseoaurantiacus, Streptomyces olivaceus, Streptomonospora alba, Rhodococcus rhodochrous, Rhodococcus qingshengii, Streptomyces albus, Microbispora rosea, Streptomyces natalensis, Mycobacteroides abscessus, Sphingomonas paucimobilis, Paenibacillus macerans, Curtobacterium flaccumfaciens, Nocardia brasiliensis, Nocardia vulneris, Kibdelosporangium sp. MJ126-NF4, Streptomyces violaceusniger, Gynuella sunshinyii, Elstera litoralis, Flavobacterium sp., Hoeflea sp. BAL378, Amycolatopsis mediterranei, Catenuloplanes japonicus, Acetobacter nitrogenifigens, Salinispora pacifica, Ktedonobacter racemifer, Streptacidiphilus anmyonensis, Streptomyces cellulosae, Streptomyces mutabilis, Streptacidiphilus neutrinimicus, Streptacidiphilus melanogenes, Burkholderia oklahomensis, Enterobacteriaceae bacterium, Pseudoalteromonas piscicida, Streptacidiphilus jeojiense, Streptacidiphilus oryzae, Streptomyces xiaopingdaonensis, Pseudorhizobium pelagicum, Nocardia jiangxiensis, Paenibacillus sp. FSL H8-457, Streptomyces xylophagus, Staphylococcus sp. TE8, Amycolatopsis jejuensis, Nocardia pneumoniae, Nocardia cerradoensis, Saccharomonospora piscinae, Paenibacillus fonticola, Thalassospira australica, Martelella mediterranea, Aquincola tertiaricarbonis, Saccharothrix syringae]; chlorophyllase family protein [Pseudomonas aeruginosa, Francisella philomiragia]; Chlorophyllase multi-domain protein [Streptomyces scopuliridis]; chlorophyllase-like [Micromonospora aurantiaca]; CJJ17_24065 [Gordonia polyisoprenivorans]; CSB93_3304 [Pseudomonas aeruginosa]; DDY18_06460 [Flavobacterium sp.]; DF19_10980 [Streptomyces olindensis]; DJ90_4464 [Paenibacillus macerans, Paenibacillus sp. FSL H8-457]; DJ93_5833 [Bacillus mycoides]; DM39_4274 [Burkholderia cenocepacia]; DM48_2363 [Burkholderia gladioli]
Names used: DR71_1130 [Corynebacterium sp.]; DV20_35655 [Amycolatopsis rifamycinica]; ERS008472_03552 [Yersinia kristensenii]; ERS008530_03671 [Yersinia intermedia]; FG87_12610 [Nocardia vulneris]; FM21_30765 [Streptomyces mutabilis]; GKIL_3644 [Gloeobacter kilaueensis]; H489_0111595 [Curtobacterium flaccumfaciens]; HMPREF9554_01030 [Treponema phagedenis]; KALB_5797 [Kutzneria albida]; LK07_10060 [Streptomyces pluripotens]; LL06_17325 [Hoeflea sp. BAL378]; LP52_09115 [Streptomonospora alba]; MAB_3744 [Mycobacteroides abscessus]; Micau_5231 [Micromonospora aurantiaca]; Namu_1618 [Nakamurella multipartita]; Nos7524_0754 [Nostoc sp. PCC 7524]; O3I_013485 [Nocardia brasiliensis]; P354_07750 [Streptomyces albulus]; QR77_15265 [Streptomyces sp. 150FB]; SAMN05421833_13812 (locus name) [Microbispora rosea]; SAMN05660733_05076 [Lentzea albidocapillata]; Sare_3190 [Salinispora arenicola]; SAVERM_2604 [Streptomyces avermitilis]; SD37_17575 [Amycolatopsis orientalis]; SD80_11705 [Scytonema tolypothrichoides]; SGM_2508 [Streptomyces griseoaurantiacus]; SL103_16385 [Streptomyces lydicus]; SNA_20280 [Streptomyces natalensis]; Theco_3404 [Thermobacillus composti]; TK50_20200 [Micromonospora carbonacea]; TU94_29540 [Streptomyces cyaneogriseus subsp. noncyanogenus]; UK23_27830 [Lentzea aerocolonigenes]; VAB18032_29991 [Micromonospora maris]; VZ95_07895 [Elstera litoralis]; XU06_03985 [Rhodococcus erythropolis]; Y717_00135 [Streptomyces scopuliridis]; YC6258_05192 [Gynuella sunshinyii]; Z051_21130 [Rhodococcus rhodochrous]

Shen, Y.; Li, J.; Gu, R.; Yue, L.; Zhan, X.; Xing, B. Phenanthrene-triggered chlorosis is caused by elevated chlorophyll degradation and leaf moisture (2017), Environ. Pollut., 220, 1311-1321 .
Organisms: Triticum aestivum
Protein: A0A096ZNF0 (cv. NAU 9918)
Natural substrates and products: chlorophyll + H2O -> phytol + chlorophyllide
Activators (+): phenanthrene (exposure to phenanthrene activates the enzyme in vivo in leaves)
Function: malfunction (exposure to phenanthrene, a model compound for polycyclic aromatic hydrocarbon (PAH) stress, leads to enhancement of both chlorophyll synthesis and degradation, but the degradation rate is faster. Phenanthrene accumulation has significant and positive effects on increase of glutamate, 5-aminolevulinic acid, uroporphyrinogen III, protoporphyrin IX, Mg-protoporphyrin IX and protochlorophyllide concentrations. Over the exposure time, wheat leaf color turns light. With the accumulation of phenanthrene, the concentrations of glutamate, 5-aminolevulinic acid, uroporphyrinogen III, protoporphyrin IX, Mg-protoporphyrin IX and protochlorophyllide increase while the concentrations of porphobilinogen and Chlorophyll b decrease. Also chlorophyll a content rises initially and then declines. Uroporphyrinogen III synthase and chlorophyllase are activated and porphobilinogen deaminase activity declines in the treatments. There is a negative correlation between phenanthrene accumulation and total chlorophyll. Toxicity of PAHs to plants and crop PAH-adaptive mechanism in the environment, overview. With increasing phenanthrene accumulation in wheat leaves, the growth of wheat leaves is inhibited, and mature wheat leaf color turns light)
Source tissue: leaf; seedling
pH optimum: 7.5 (assay at)
Temperature optimum: 30 °C (assay at)
Names used: Chlase; Chlase1

Szafranska, K.; Reiter, R.J.; Posmyk, M.M. Melatonin improves the photosynthetic apparatus in pea leaves stressed by paraquat via chlorophyll breakdown regulation and its accelerated de novo synthesis (2017), Front. Plant Sci., 8, 878 .
Organisms: Pisum sativum
Natural substrates and products: chlorophyll + H2O -> phytol + chlorophyllide
Activators (+): Melatonin (melatonin treatment of seeds enhances the ability of pea seedlings to accelerate chlorophyll breakdown and chlorophyll de novo synthesis before stress by herbicide paraquat treatment appears and several hours after stressing, respectively, while during prolonged paraquat incubation, melatonin delays chlorophyll degradation)
Inhibitors (-): Melatonin (melatonin treatment of seeds enhances the ability of pea seedlings to accelerate chlorophyll breakdown and chlorophyll de novo synthesis before stress by herbicide paraquat treatment appears and several hours after stressing, respectively, while during prolonged paraquat incubation, melatonin delays chlorophyll degradation)
Function: metabolism (the enzyme is involved in the chlorophyll metabolism. Chlorophyllide is not a first intermediate of chlorophyll breakdown, almost unchanged chlorophyll to chlorophyllide ratio after 24 h of paraquat treatment. Melatonin treatment of seeds enhances the ability of pea seedlings to accelerate chlorophyll breakdown and chlorophyll de novo synthesis before oxidative stress exerted by herbicide paraquat treatment appears and several hours after stressing, respectively, while during prolonged paraquat incubation, melatonin delays chlorophyll degradation); physiological function (chlorophyll (Chl) breakdown, Chl degradation into phytol, is a multistep enzymatic process, phytol is the first decomposition product of the porphyrin ring. The breakdown takes place in four successive steps catalyzed by chlorophyllase (Chlase), Mg-dechelatase, PAO and red chlorophyll catabolite reductase. Enzyme chlorophyllase (Chlase) catalyzes the reaction of chlorophyll hydrolysis to chlorophyllide (Chlide) and phytol, and it is the first enzyme of Chl catabolism during fruit ripening and leaf senescence)
Expression: almost unchanged chlorophyll to chlorophyllide ratio, i.e. enzyme activity, after 24 h of oxidative stress due to herbicide paraquat treatment
Source tissue: leaf
pH optimum: 7 (assay at)
Temperature optimum: 40 °C (assay at)
Names used: Chlase

Chou, Y.L.; Ko, C.Y.; Yen, C.C.; Chen, L.F.; Shaw, J.F. A novel recombinant chlorophyllase1 from Chlamydomonas reinhardtii for the production of chlorophyllide derivatives (2015), J. Agric. Food Chem., 63, 9496-9503 .
Organisms: Chlamydomonas reinhardtii
Protein: A8J2S9
Natural substrates and products: chlorophyll + H2O -> phytol + chlorophyllide
Substrates and products: bacteriochlorophyll a + H2O -> phytol + bacteriochlorophyllide a; chlorophyll a + H2O -> phytol + chlorophyllide a (preferred substrate); chlorophyll b + H2O -> phytol + chlorophyllide b; recombinant CrCLH1 has a higher catalytic efficiency for chlorophyll a than for chlorophyll b and bacteriochlorophyll a. Recombinant CrCLH1 catalyzes the conversion of chlorophyll a to pheophorbide a at pH 5.0
KM: 0.0566 mM for chlorophyll a (recombinant enzyme, pH 7.0, 60°C); 0.0999 mM for chlorophyll b (recombinant enzyme, pH 7.0, 60°C); 0.4603 mM for bacteriochlorophyll a (recombinant enzyme, pH 7.0, 60°C)
kcat: 212.2 s-1 for bacteriochlorophyll a (recombinant enzyme, pH 7.0, 60°C); 232.8 s-1 for chlorophyll b (recombinant enzyme, pH 7.0, 60°C); 559.55 s-1 for chlorophyll a (recombinant enzyme, pH 7.0, 60°C)
kcat/KM: 461 mM-1 s-1 for bacteriochlorophyll a (recombinant enzyme, pH 7.0, 60°C); 2330 mM-1 s-1 for chlorophyll b (recombinant enzyme, pH 7.0, 60°C); 9886 mM-1 s-1 for chlorophyll a (recombinant enzyme, pH 7.0, 60°C)
Function: evolution (the enzyme shares th highly conserved lipase motif GXSXG); physiological function (recombinant chlorophyllase 1, CrCLH1, can perform chlorophyll dephytylation and produce chlorophyllide and phytol)
Localisation: chloroplast
Subunits: x * 36500, recombinant T7-tagged enzyme, SDS-PAGE
pH optimum: 6 (recombinant enzyme)
pH range: 4.5-8.5 (over 50% of maximal activity within this range); 5-7 (over 90% of maximal activity within this range)
Temperature optimum: 40 °C (recombinant enzyme)
Temperature range: 20-75 °C (recombinant enzyme, activity range, profile overview. 90% of maximal activity at 20°C and 45°C, 70% at 50°C, 25% at 70°C, inactivation at 80°C)
pH stability: 3-10 (purified recombinant enzyme, stability profile, overview, over 50% activity remaining at pH 4.5-9.0, over 90% at pH 7.0, completely stable at pH 5.0-6.0)
Thermal stability: 40-70 °C (purified recombinant enzyme, completely stable up to, 35% activity remaining at 70°C, inactivation at 80°C)
Cloning: gene CLH1, DNA and amino acid sequence determination and analysis, sequence comparisons and phylogenetic analysis, recombinant C-terminally GFP-tagged enzyme expression driven by a CAMV35S promoter is determined in chloroplasts of Arabidopsis thaliana mesophyll protoplasts (isolated from 3-4-week-old well-expanded leaves yet to flower), recombinant overexpression of soluble N-terminally T7-tagged enzyme in Escherichia coli strain BL21(DE3)
Purification: recombinant T7-tagged enzyme from Escherichia coli strain BL21(DE3) by affinity chromatography
Application: synthesis (recombinant enzyme CrCLH1 can be used as a biocatalyst to produce chlorophyllide derivatives)
Names used: Chlase; chlorophyllase 1; chlorophyllase1; CLH1; CrCLH1

Chou, Y.; Ko, C.; Chen, L.; Yen, C.; Shaw, J. Purification and immobilization of the recombinant Brassica oleracea chlorophyllase 1 (BoCLH1) on DIAION®CR11 as potential biocatalyst for the production of chlorophyllide and phytol (2015), Molecules, 20, 3744-3757 .
Organisms: Brassica oleracea
Protein: Q8GTM4
Substrates and products: chlorophyll + H2O -> phytol + chlorophyllide (substrate ethanol-dissolved Chl a from Anacystis nidulans algae)
Variants: usage of a polystyrene divinylbenzene-based metal chelator to purify and immobilize recombinant poly(His)-tagged recombinant BoCLH1. Cu2+ exhibits the highest capacity and purification efficiency, therefore DIAION®CR11Cu(II) is the preferred resin for enzyme immobilization. Enzyme immobilized on His-Trap resin is about 2fold stabilized at 60°C and during 17 cycles of use compared to free enzyme. Enzyme immobilized on resin is about 2fold stabilized at 60°C and during 17 cycles of use compared to free enzyme
Subunits: x * 38630, SDS-PAGE
pH optimum: 8 (recombinant enzyme)
Temperature optimum: 40 °C (recombinant enzyme)
Thermal stability: 30-90 °C (purified enzyme, 100 mM sodium phosphate, pH 7.0 with 0.24% Triton X-100, 30 min)
Stability: enzyme immobilized on His-Trap resin is about 2fold stabilized at 60°C and during 17 cycles of use compared to free enzyme
Cloning: gene BOLC5T30519H, functional recombinant expression of C-terminally His-tagged enzyme BoCHL1 in Escherichia coli strain BL21(DE3)
Purification: recombinant C-terminally His-tagged enzyme BoCHL1 from Escherichia coli strain BL21(DE3) by nickel affinity chromatography
Names used: BoCLH1; BOLC5T30519H; Chlase; chlorophyllase 1

Hu, X.; Makita, S.; Schelbert, S.; Sano, S.; Ochiai, M.; Tsuchiya, T.; Hasegawa, S.F.; Hoertensteiner, S.; Tanaka, A.; Tanaka, R. Reexamination of chlorophyllase function implies its involvement in defense against chewing herbivores (2015), Plant Physiol., 167, 660-670 .
Organisms: Arabidopsis thaliana, Arabidopsis thaliana Col-0
Protein: CLH1 (O22527), CLH2 (Q9M7I7) [Arabidopsis thaliana, Arabidopsis thaliana Col-0]
Natural substrates and products: chlorophyll + H2O -> phytol + chlorophyllide [Arabidopsis thaliana, Arabidopsis thaliana Col-0]
Function: malfunction (chlorophyll breakdown is indistinguishable between wild-type plants and clh1 and clh1/clh2 mutant plants. By contrast, chlorophyll degradation is significantly delayed in an Arabidopsis thaliana mutant that lacks pheophytinase (PPH), catalyzing the breakdown of phytol and known to be associated with chlorophyll catabolism. These data indicate that PPH, not CLH1, is responsible for the majority of MeJA-enhanced chlorophyll breakdown, even though CLH1 is highly induced by methyl jasmonate) [Arabidopsis thaliana]; malfunction (chlorophyll breakdown is indistinguishable between wild-type plants and clh1 and clh1/clh2 mutant plants. By contrast, chlorophyll degradation is significantly delayed in an Arabidopsis thaliana mutant that lacks pheophytinase (PPH), catalyzing the breakdown of phytol and known to be associated with chlorophyll catabolism. These data indicate that PPH, not CLH1, is responsible for the majority of methyl jasmonate-enhanced chlorophyll breakdown, even though CLH1 is highly induced by methyl jasmonate) [Arabidopsis thaliana]; physiological function (chlorophyllase 1 (CLH1) is not involved in endogenous chlorophyll catabolism, but CLH1 promotes chlorophyllide formation upon disruption of leaf cells, or when it is artificially mistargeted to the chloroplast. CLH is responsible for chlorophyllide formation after the collapse of cells, suggesting that chlorophyllide formation might be a process of defense against chewing herbivores. Arabidopsis leaves with genetically enhanced CLH1 activity exhibit toxicity when fed to Spodoptera litura larvae, an insect herbivore. Purified chlorophyllide partially suppresses the growth of the larvae. Isozyme CLH1 represents the majority of detectable CLH activity in Arabidopsis thaliana) [Arabidopsis thaliana]; physiological function (CLH2 represents the minority of detectable CLH activity in Arabidopsis thaliana) [Arabidopsis thaliana]
Expression: up-regulated (the enzyme is induced by estradiol and methyl jasmonate) [Arabidopsis thaliana]
Localisation: chloroplast [Arabidopsis thaliana]; endoplasmic reticulum (CLH is located in the endoplasmic reticulum and the tonoplast of intact plant cells) [Arabidopsis thaliana]; microsome [Arabidopsis thaliana]; tonoplast (CLH is located in the endoplasmic reticulum and the tonoplast of intact plant cells) [Arabidopsis thaliana]
Source tissue: leaf [Arabidopsis thaliana]
Variants: construction of clh1 and clh1/clh2 mutant plants as transfer DNA insertion lines. Methyl jasmonate promotes chlorophyll degradation in the clh mutants as well as in the wild-type, phenotypes, overview [Arabidopsis thaliana]
pH optimum: 9 (assay at) [Arabidopsis thaliana]
Temperature optimum: 37 °C (assay at) [Arabidopsis thaliana]
Cloning: gene clh1, recombinant expression of YFP-tagged enzyme in Arabidopsis thaliana, the YFP-tagged enzyme is detected outside of chloroplasts in leaf protoplasts prepared from plants constitutively expressing CLH1-YFP [Arabidopsis thaliana]; gene clh2 [Arabidopsis thaliana]
Names used: Chlorophyllase-1 [Arabidopsis thaliana]; chlorophyllase-2 [Arabidopsis thaliana]; CLH [Arabidopsis thaliana]; CLH1 [Arabidopsis thaliana]; CLH2 [Arabidopsis thaliana]

Chen, S.; Wang, S.; Huang, M.; Lin, K.; Hua, S.; Lu, H.; Lai, Y.; Yang, C. Physiological and molecular analyses of chlorophyllase in sweet potatoes with different-colored leaves (2018), South Afr. J. Bot., 114, 272-279 .
Organisms: Ipomoea batatas
Protein: A0A2U8KGL8, A0A2U8KGM2, A0A2U8KGN4 (A0A2U8KGL8: cv. TN57; cultivar TN57 with green leaves; A0A2U8KGM2: cv. CN1927; cultivar CN1927 with yellow leaves; A0A2U8KGN4: cv. CYY8467; cultivar CYY8467 with purple leaves)
Natural substrates and products: chlorophyll a + H2O -> phytol + chlorophyllide a; chlorophyll b + H2O -> phytol + chlorophyllide b
Substrates and products: substrate specificities of isozymes from different cultivars, overview. Chlorophyllase (Chl) activity in CN1927 exhibits a higher substrate preference toward chlorophyll (Chl) b than Chl a; substrate specificities of isozymes from different cultivars, overview. Chlorophyllase (Chl) activity in cultivar CYY8467 exhibits a higher substrate preference toward chlorophyll (Chl) a than Chl b; substrate specificities of isozymes from different cultivars, overview. Chlorophyllase (Chl) activity in cultivar TN57 exhibits a slightly higher substrate preference toward chlorophyll (Chl) a than Chl b
Function: evolution (IbChlase in TN57, CN1927, and CYY8467 shares 95% identity, and an eight-nucleotide sequence of Chlase in CYY8467 is missing due to a frame-shift mutation of the Chlase gene leading to early termination of gene translation. Sequences from cutlivars TN57 and CN1927 are clustered together in a clade as Chlase2. Phylogenetic analysis and tree); malfunction (the incomplete Chlase2 protein of cultivar CYY8467 lacks for the core domain, suggesting that the incomplete CYY8467 Chlase2 does not function in Chl degradation); physiological function (chlorophyllase (Chlase) is a hydrophobic enzyme that catalyzes the hydrolysis of chlorophyll (Chl) to chlorophyllide (Chlide) and phytol. Chlase characteristics of sweet potatoes (Ipomoea batatas) with various leaf colors indifferent varieties: yellow (CN1927), green (TN57), and purple (CYY8467). Large variations in Chl and anthocyanin (Ant) and carotenoid (Car) exist in all plants, and cv. CYY8467 contains significantly higher Chl, Ant, and Car levels compared to cvs. TN57 and CN1927. Various plants exhibit different Chlase activities, and Chl a degradation by Chlase of CYY8467 is higher than those of TN57 and CN1927)
Source tissue: leaf (expression of the Chlase gene is detected in all leaves, differential mRNA expressions of the enzyme in various leaves from the different cultivars, enzyme mRNA is most strongly active and regulated in cv. TN57)
Cloning: DNA and amino acid sequence determination and analysis, isozyme sequence comparisons, and phylogenetic analysis and tree, the isozymes from cultivars TN57, CN1927, and CYY8467 share 95% identity, and an eight-nucleotide sequence of Chlase in CYY8467 is missing due to a frame-shift mutation of the Chlase gene leading to early termination of gene translation; DNA and amino acid sequence determination and analysis, isozyme sequence comparisons, and phylogenetic analysis and tree, the isozymes from cultivars TN57, CN1927, and CYY8467 share 95% identity, and an eight-nucleotide sequence of Chlase2 in CYY8467 is missing due to a frame-shift mutation of the Chlase gene leading to early termination of gene translation implying that a frame shift mutation of the Chlase gene has evolved in CYY8467
Names used: Chlase; Chlase 2; chlorophyllase 2; CYY8467 Chlase2; IbChlase; truncated chlorophyllase 2 (UniProt)